Pathway: propanoate degradation
Organism: Staphylococcus epidermidis (strain ATCC 35984 / DSM 28319 / BCRC 17069 / CCUG 31568 / BM 3577 / RP62A)

Class: Organic acid metabolism

Member: Aconitate hydratase A, gene acnA (SERP0921), UniProt Q5HPJ0, EC 4.2.1.3, 4.2.1.99
  citrate = D-threo-isocitrate [RHEA:10336]
  (2S,3R)-3-hydroxybutane-1,2,3-tricarboxylate = 2-methyl-cis-aconitate + H2O [RHEA:17941]
  Cofactors: [4Fe-4S] cluster
  Function: Involved in the catabolism of short chain fatty acids (SCFA) via the tricarboxylic acid (TCA)(acetyl degradation route) and probably the 2-methylcitrate cycle I (propionate degradation route). Catalyzes the reversible isomerization of citrate to isocitrate via cis-aconitate. Could catalyze the hydration of 2-methyl-cis-aconitate to yield (2R,3S)-2-methylisocitrate. The apo form of AcnA functions as a RNA-binding regulatory protein.
  Evidence for the pathway: by similarity
